MNXR199953: reaction in the MetaNetX namespace

Reaction: 6-aminobenzene-1,2,4-triol + 2 a reduced ferredoxin [iron-sulfur] cluster + 2 H(+) + O2 = 2-amino-6-hydroxy-[1,4]-benzoquinone + 2 an oxidized ferredoxin [iron-sulfur] cluster + 2 H2O
Mass and charge balanced.
EC numbers: 1.14.19

The same reaction in each source database:
- MetaCyc RXN-23296: 6-aminobenzene-1,2,4-triol + dioxygen + 2 a reduced ferredoxin [iron-sulfur] cluster + H+ => 2-amino-6-hydroxy-1,4-benzoquinone + 2 H2O + 2 an oxidized ferredoxin [iron-sulfur] cluster
